MNXR185717: reaction in the MetaNetX namespace

Reaction: ferroheme a (MNXM512049) + H2O (WATER) = hydroxyferroheme i (MNXM819980)
Mass and charge balanced.
Compounds:
- ferroheme a (MNXM512049; seedM:cpd24016), C49H54FeN4O6, charge -2, SMILES C=CC1=C(C)C2=CC3=C([C@@H](O)CC/C=C(\C)CC/C=C(\C)CCC=C(C)C)C(C)=C4C=C5C(C=O)=C(CCC(=O)[O-])C6=[N+]5[Fe-2]5(N2C1=CC1=C(C)C(CCC(=O)[O-])=C([CH+]6)N15)N43
- H2O (WATER; mnx:WATER), H2O, charge 0, SMILES [H]O[H]
- hydroxyferroheme i (MNXM819980; seedM:cpd35760), C49H56FeN4O7, charge -2, SMILES C=CC1=C(C)C2=CC3=C([C@@H](O)CC/C=C(\C)CC/C=C(\C)CCC=C(C)C)C(C)=C4C=C5C(C(O)O)=C(CCC(=O)[O-])C6=[N+]5[Fe-2]5(N2C1=CC1=C(C)C(CCC(=O)[O-])=C([CH+]6)N15)N43

The same reaction in each source database:
- ModelSEED rxn44421: hydroxyferroheme i = H2O + ferroheme a
